S-adenosyl-L-methionine:L-methionine S-methyltransferase
KEGG reaction R04772

[Equation]
S-Adenosyl-L-methionine + L-Selenomethionine <=> S-Adenosyl-L-homocysteine + Se-Methylselenomethionine

[Compounds]
S-Adenosyl-L-methionine (C00019, C15H22N6O5S)
S-Adenosyl-L-homocysteine (C00021, C14H20N6O5S)
L-Selenomethionine (C05335, C5H11NO2Se)
Se-Methylselenomethionine (C05690, C6H14NO2Se)

[Substrate-product pairs]
S-Adenosyl-L-methionine / S-Adenosyl-L-homocysteine (RC00003)
L-Selenomethionine / Se-Methylselenomethionine (RC01212)

[Pathways]
Selenocompound metabolism (map00450)
Metabolic pathways (map01100)

[Enzymes]
methionine S-methyltransferase (EC 2.1.1.12)

[Orthologs]
methionine S-methyltransferase (K08247): Arabidopsis MMT
